DR-5 and DLL-4 mAb Functionalized SLNs of Gamma-Secretase Inhibitors- An Approach for TNBC Treatment
DR-5 and DLL-4 mAb Functionalized SLNs of Gamma-Secretase Inhibitors- An Approach for TNBC Treatment. Mamta Kumari, et al. Adv Pharm Bull. 2021 Sep;11(4):618-623. PMC8642801, F1

Notch signaling is one of the critical pathological pathways implicated in TNBCs. This pathway regulates the expression of target genes such as HES1, HEY2, MYC, CCND1, HES4, NRAR, etc., and involved in BCSCs proliferation, differentiation, and apoptosis., Notch signaling is activated by the binding of transmembrane ligands [Delta-like (DLL) 1, 4, and Jagged (JAG) 1, 2] to the Notch receptors present on the cell surface. This binding results in the proteolytic invasion of Notch by a presenilin-dependent gamma-secretase complex to release of NICD, which later translocates to the nucleus and heterodimerizes with a transcription factor, CSL (suppressor of hairless), and activates various target genes ().- Several studies conclude that Notch signaling pathway activation in BCSCs predominantly activates the expression of HES1 and HEY2 genes, which participates in the perpetuation of self-renewal of BCSCs.- Notch signaling also reported to regulate cyclinD1, c-Myc, p21, Survivin, Slug, CCNA, CCNB, CCNDI, HER2 expression, and stimulate the nuclear factor-kappa B (NF-κB) pathway., The Notch-mediated activation of all these factors promotes cell proliferation, angiogenesis, resistance to apoptosis, and self-renewal of BCSCs.

Text mining of the figure suggests these Homo sapiens genes: DLL4, MYC, NRARP
Text mining of the figure suggests these Mus musculus genes: Dll4, Csl, Myc, Nrarp
